FOXN4 (forkhead box N4)
Homo sapiens, OmniPath curated transcription factor targets

Targets, with the resources that list them (1):
- PANK2 (pantothenate kinase 2): CollecTRI, DoRothEA, TRRUST; PMID 20603201
